Dexamethasone (part 2 of 41)
Homo sapiens, Comparative Toxicogenomics Database, MeSH D003907

- [INS protein co-treated with Dexamethasone co-treated with 1-Methyl-3-isobutylxanthine co-treated with Indomethacin co-treated with bisphenol A] results in decreased expression of ACP4 mRNA (PMID 28628672)
- [Thalidomide co-treated with Dexamethasone] results in decreased expression of ACP5 protein (PMID 16079895)
- [INS protein co-treated with Dexamethasone co-treated with 1-Methyl-3-isobutylxanthine co-treated with Indomethacin] results in increased expression of ACSF2 mRNA (PMID 28628672)
- [INS protein co-treated with Dexamethasone co-treated with 1-Methyl-3-isobutylxanthine co-treated with Indomethacin co-treated with bisphenol A] results in decreased expression of ACSL1 mRNA (PMID 28628672)
- [INS protein co-treated with Dexamethasone co-treated with 1-Methyl-3-isobutylxanthine co-treated with Indomethacin co-treated with bisphenol F] results in decreased expression of ACSL1 mRNA (PMID 28628672)
- [INS protein co-treated with Dexamethasone co-treated with 1-Methyl-3-isobutylxanthine co-treated with Indomethacin] results in increased expression of ACSL1 mRNA (PMID 28628672)
- [INS protein co-treated with Dexamethasone co-treated with 1-Methyl-3-isobutylxanthine co-treated with Indomethacin] results in increased expression of ACSS2 mRNA (PMID 28628672)
- [1-Methyl-3-isobutylxanthine co-treated with Dexamethasone co-treated with INS protein] inhibits the reaction [TGFB1 protein results in increased expression of ACTA2 mRNA] (PMID 26435214, 26806094)
- [1-Methyl-3-isobutylxanthine co-treated with Dexamethasone co-treated with INS protein] inhibits the reaction [TGFB1 protein results in increased expression of ACTA2 protein] (PMID 26435214, 26806094)
- NLRC5 protein inhibits the reaction [[1-Methyl-3-isobutylxanthine co-treated with Dexamethasone co-treated with INS protein] inhibits the reaction [TGFB1 protein results in increased expression of ACTA2 mRNA]] (PMID 26806094)
- NLRC5 protein inhibits the reaction [[1-Methyl-3-isobutylxanthine co-treated with Dexamethasone co-treated with INS protein] inhibits the reaction [TGFB1 protein results in increased expression of ACTA2 protein]] (PMID 26806094)
- SIRT1 protein promotes the reaction [[1-Methyl-3-isobutylxanthine co-treated with Dexamethasone co-treated with INS protein] inhibits the reaction [TGFB1 protein results in increased expression of ACTA2 protein]] (PMID 26435214)
- [INS protein co-treated with Dexamethasone co-treated with 1-Methyl-3-isobutylxanthine co-treated with Indomethacin co-treated with bisphenol A] results in decreased expression of ACTN1 mRNA (PMID 28628672)
- [INS protein co-treated with Dexamethasone co-treated with 1-Methyl-3-isobutylxanthine co-treated with Indomethacin co-treated with bisphenol F] results in increased expression of ACTR1A mRNA (PMID 28628672)
- [INS protein co-treated with Dexamethasone co-treated with 1-Methyl-3-isobutylxanthine co-treated with Indomethacin co-treated with bisphenol F] results in increased expression of ACTR2 mRNA (PMID 28628672)
- [INS protein co-treated with Dexamethasone co-treated with 1-Methyl-3-isobutylxanthine co-treated with Indomethacin co-treated with bisphenol A] results in decreased expression of ACTR3 mRNA (PMID 28628672)
- [INS protein co-treated with Dexamethasone co-treated with 1-Methyl-3-isobutylxanthine co-treated with Indomethacin co-treated with bisphenol F] results in increased expression of ACTR6 mRNA (PMID 28628672)
- [INS protein co-treated with Dexamethasone co-treated with 1-Methyl-3-isobutylxanthine co-treated with Indomethacin co-treated with bisphenol A] results in decreased expression of ACVR1C mRNA (PMID 28628672)
- [INS protein co-treated with Dexamethasone co-treated with 1-Methyl-3-isobutylxanthine co-treated with Indomethacin] results in increased expression of ACVR1C mRNA (PMID 28628672)
- [INS protein co-treated with Dexamethasone co-treated with 1-Methyl-3-isobutylxanthine co-treated with Indomethacin co-treated with bisphenol A] results in increased expression of ACVRL1 mRNA (PMID 28628672)
- [INS protein co-treated with Dexamethasone co-treated with 1-Methyl-3-isobutylxanthine co-treated with Indomethacin co-treated with bisphenol F] results in increased expression of ADA mRNA (PMID 28628672)
- [INS protein co-treated with Dexamethasone co-treated with 1-Methyl-3-isobutylxanthine co-treated with Indomethacin co-treated with bisphenol A] results in decreased expression of ADAM15 mRNA (PMID 28628672)
- [INS protein co-treated with Dexamethasone co-treated with 1-Methyl-3-isobutylxanthine co-treated with Indomethacin co-treated with bisphenol F] results in increased expression of ADAM17 mRNA (PMID 28628672)
- [INS protein co-treated with Dexamethasone co-treated with 1-Methyl-3-isobutylxanthine co-treated with Indomethacin] results in decreased expression of ADAM19 mRNA (PMID 28628672)
- [INS protein co-treated with Dexamethasone co-treated with 1-Methyl-3-isobutylxanthine co-treated with Indomethacin co-treated with bisphenol A] results in increased expression of ADAMTS9 mRNA (PMID 28628672)
- [INS protein co-treated with Dexamethasone co-treated with 1-Methyl-3-isobutylxanthine co-treated with Indomethacin] results in increased expression of ADAMTS9 mRNA (PMID 28628672)
- [INS protein co-treated with Dexamethasone co-treated with 1-Methyl-3-isobutylxanthine co-treated with Indomethacin co-treated with bisphenol F] results in decreased expression of ADAMTSL1 mRNA (PMID 28628672)
- [INS protein co-treated with Dexamethasone co-treated with 1-Methyl-3-isobutylxanthine co-treated with Indomethacin co-treated with bisphenol S] results in decreased expression of ADAMTSL1 mRNA (PMID 28628672)
- [INS protein co-treated with Dexamethasone co-treated with 1-Methyl-3-isobutylxanthine co-treated with Indomethacin co-treated with bisphenol S] results in increased expression of ADCY1 mRNA (PMID 28628672)
- [INS protein co-treated with Dexamethasone co-treated with 1-Methyl-3-isobutylxanthine co-treated with Indomethacin co-treated with bisphenol A] results in increased expression of ADCY3 mRNA (PMID 28628672)
- [INS protein co-treated with Dexamethasone co-treated with 1-Methyl-3-isobutylxanthine co-treated with Indomethacin co-treated with bisphenol A] results in decreased expression of ADCY4 mRNA (PMID 28628672)
- [INS protein co-treated with Dexamethasone co-treated with 1-Methyl-3-isobutylxanthine co-treated with Indomethacin co-treated with bisphenol F] results in decreased expression of ADCY4 mRNA (PMID 28628672)
- [INS protein co-treated with Dexamethasone co-treated with 1-Methyl-3-isobutylxanthine co-treated with Indomethacin co-treated with bisphenol S] results in decreased expression of ADCY4 mRNA (PMID 28628672)
- [INS protein co-treated with Dexamethasone co-treated with 1-Methyl-3-isobutylxanthine co-treated with Indomethacin co-treated with bisphenol A] results in decreased expression of ADCY6 mRNA (PMID 28628672)
- [INS protein co-treated with Dexamethasone co-treated with 1-Methyl-3-isobutylxanthine co-treated with Indomethacin co-treated with bisphenol F] results in decreased expression of ADCY6 mRNA (PMID 28628672)
- [INS protein co-treated with Dexamethasone co-treated with 1-Methyl-3-isobutylxanthine co-treated with Indomethacin co-treated with bisphenol S] results in decreased expression of ADCY6 mRNA (PMID 28628672)
- [INS protein co-treated with Dexamethasone co-treated with 1-Methyl-3-isobutylxanthine co-treated with Indomethacin co-treated with bisphenol A] results in increased expression of ADD3 mRNA (PMID 28628672)
- [INS protein co-treated with Dexamethasone co-treated with 1-Methyl-3-isobutylxanthine co-treated with Indomethacin co-treated with bisphenol A] results in increased expression of ADGRD1 mRNA (PMID 28628672)
- [Dexamethasone co-treated with 8-Bromo Cyclic Adenosine Monophosphate co-treated with 1-Methyl-3-isobutylxanthine] results in increased expression of ADGRF5 mRNA (PMID 16997883)
- [INS protein co-treated with Dexamethasone co-treated with 1-Methyl-3-isobutylxanthine co-treated with Indomethacin co-treated with bisphenol A] results in decreased expression of ADGRL2 mRNA (PMID 28628672)
- [INS protein co-treated with Dexamethasone co-treated with 1-Methyl-3-isobutylxanthine co-treated with Indomethacin] results in increased expression of ADH1A mRNA (PMID 28628672)
- [INS protein co-treated with Dexamethasone co-treated with 1-Methyl-3-isobutylxanthine co-treated with Indomethacin] results in increased expression of ADH1C mRNA (PMID 28628672)
- [INS protein co-treated with Dexamethasone co-treated with 1-Methyl-3-isobutylxanthine co-treated with Indomethacin] results in increased expression of ADH4 mRNA (PMID 28628672)
- [INS protein co-treated with Dexamethasone co-treated with 1-Methyl-3-isobutylxanthine co-treated with Indomethacin co-treated with bisphenol A] results in increased expression of ADHFE1 mRNA (PMID 28628672)
- 17 alpha-Hydroxyprogesterone Caproate inhibits the reaction [[Dexamethasone co-treated with Rosiglitazone co-treated with 1-Methyl-3-isobutylxanthine co-treated with INS protein] results in increased expression of and results in increased secretion of ADIPOQ protein] (PMID 29782964)
- 17-alpha-Hydroxyprogesterone inhibits the reaction [[Dexamethasone co-treated with Rosiglitazone co-treated with 1-Methyl-3-isobutylxanthine co-treated with INS protein] results in increased expression of and results in increased secretion of ADIPOQ protein] (PMID 29782964)
- 2-chloro-5-nitrobenzanilide inhibits the reaction [[Dexamethasone co-treated with Rosiglitazone co-treated with 1-Methyl-3-isobutylxanthine co-treated with INS protein] results in increased expression of and results in increased secretion of ADIPOQ protein] (PMID 29782964)
- 2-chloro-5-nitrobenzanilide inhibits the reaction [Pioglitazone promotes the reaction [[Dexamethasone co-treated with 1-Methyl-3-isobutylxanthine co-treated with INS protein] results in increased secretion of ADIPOQ protein]] (PMID 31016361)
- 2-chloro-5-nitrobenzanilide promotes the reaction [[Dexamethasone co-treated with 1-Methyl-3-isobutylxanthine co-treated with INS protein] results in increased secretion of ADIPOQ protein] (PMID 31016361)
- avobenzone promotes the reaction [[Dexamethasone co-treated with 1-Methyl-3-isobutylxanthine co-treated with INS protein] results in increased expression of ADIPOQ mRNA] (PMID 31016361)
- avobenzone promotes the reaction [[Dexamethasone co-treated with 1-Methyl-3-isobutylxanthine co-treated with INS protein] results in increased secretion of ADIPOQ protein] (PMID 31016361)
- avobenzone promotes the reaction [[Glucose co-treated with Dexamethasone co-treated with 1-Methyl-3-isobutylxanthine co-treated with INS1 protein] results in increased expression of ADIPOQ mRNA] (PMID 32407875)
- avobenzone promotes the reaction [[Glucose co-treated with Dexamethasone co-treated with 1-Methyl-3-isobutylxanthine co-treated with INS1 protein] results in increased expression of ADIPOQ protein] (PMID 32407875)
- bis(2-ethylhexyl) 2,3,4,5-tetrabromophthalate inhibits the reaction [[Dexamethasone co-treated with Rosiglitazone co-treated with 1-Methyl-3-isobutylxanthine co-treated with INS protein] results in increased expression of and results in increased secretion of ADIPOQ protein] (PMID 29782964)
- bisphenol A promotes the reaction [[Dexamethasone co-treated with 1-Methyl-3-isobutylxanthine co-treated with INS protein] results in increased secretion of ADIPOQ protein] (PMID 31016361)
- BQ 610 affects the reaction [sodium arsenite inhibits the reaction [[Dexamethasone co-treated with 1-Methyl-3-isobutylxanthine co-treated with INS protein] results in increased expression of ADIPOQ mRNA]] (PMID 23152186)
- butylbenzyl phthalate promotes the reaction [[Dexamethasone co-treated with 1-Methyl-3-isobutylxanthine co-treated with INS protein] results in increased expression of and results in increased secretion of ADIPOQ protein] (PMID 34864131)
- butylbenzyl phthalate promotes the reaction [[Dexamethasone co-treated with 1-Methyl-3-isobutylxanthine co-treated with INS protein] results in increased secretion of ADIPOQ protein] (PMID 31016361)
- butylbenzyl phthalate promotes the reaction [[Glucose co-treated with Dexamethasone co-treated with 1-Methyl-3-isobutylxanthine co-treated with INS1 protein] results in increased expression of ADIPOQ protein] (PMID 32407875)
- butylparaben promotes the reaction [[Dexamethasone co-treated with 1-Methyl-3-isobutylxanthine co-treated with INS protein] results in increased secretion of ADIPOQ protein] (PMID 31016361)
- Cyproterone Acetate inhibits the reaction [[Dexamethasone co-treated with Rosiglitazone co-treated with 1-Methyl-3-isobutylxanthine co-treated with INS protein] results in increased expression of and results in increased secretion of ADIPOQ protein] (PMID 29782964)
- [Dexamethasone co-treated with 1-Methyl-3-isobutylxanthine co-treated with INS protein] results in increased expression of ADIPOQ mRNA (PMID 23152186, 31016361, 34864131)
- [Dexamethasone co-treated with 1-Methyl-3-isobutylxanthine co-treated with INS protein] results in increased expression of and results in increased secretion of ADIPOQ protein (PMID 34864131)
- [Dexamethasone co-treated with 1-Methyl-3-isobutylxanthine co-treated with INS protein] results in increased secretion of ADIPOQ protein (PMID 31016361)
- [Dexamethasone co-treated with 1-Methyl-3-isobutylxanthine] results in increased expression of ADIPOQ mRNA (PMID 19186324)
- [Dexamethasone co-treated with Rosiglitazone co-treated with 1-Methyl-3-isobutylxanthine co-treated with INS protein] results in increased expression of and results in increased secretion of ADIPOQ protein (PMID 29782964)
- Dicamba inhibits the reaction [[Dexamethasone co-treated with Rosiglitazone co-treated with 1-Methyl-3-isobutylxanthine co-treated with INS protein] results in increased expression of and results in increased secretion of ADIPOQ protein] (PMID 29782964)
- Diethylhexyl Phthalate promotes the reaction [[Dexamethasone co-treated with 1-Methyl-3-isobutylxanthine co-treated with INS protein] results in increased expression of ADIPOQ mRNA] (PMID 34864131)
- Diethylhexyl Phthalate promotes the reaction [[Dexamethasone co-treated with 1-Methyl-3-isobutylxanthine co-treated with INS protein] results in increased expression of and results in increased secretion of ADIPOQ protein] (PMID 34864131)
- Diethylhexyl Phthalate promotes the reaction [[Dexamethasone co-treated with 1-Methyl-3-isobutylxanthine co-treated with INS protein] results in increased secretion of ADIPOQ protein] (PMID 31016361)
- Diethylhexyl Phthalate promotes the reaction [[Glucose co-treated with Dexamethasone co-treated with 1-Methyl-3-isobutylxanthine co-treated with INS1 protein] results in increased expression of ADIPOQ protein] (PMID 32407875)
- diethyl sulfate inhibits the reaction [[Dexamethasone co-treated with Rosiglitazone co-treated with 1-Methyl-3-isobutylxanthine co-treated with INS protein] results in increased expression of and results in increased secretion of ADIPOQ protein] (PMID 29782964)
- dioxybenzone promotes the reaction [[Glucose co-treated with Dexamethasone co-treated with 1-Methyl-3-isobutylxanthine co-treated with INS1 protein] results in increased expression of ADIPOQ mRNA] (PMID 32407875)
- dioxybenzone promotes the reaction [[Glucose co-treated with Dexamethasone co-treated with 1-Methyl-3-isobutylxanthine co-treated with INS1 protein] results in increased expression of ADIPOQ protein] (PMID 32407875)
- Equilin inhibits the reaction [[Dexamethasone co-treated with Rosiglitazone co-treated with 1-Methyl-3-isobutylxanthine co-treated with INS protein] results in increased expression of and results in increased secretion of ADIPOQ protein] (PMID 29782964)
- [Glucose co-treated with Dexamethasone co-treated with 1-Methyl-3-isobutylxanthine co-treated with INS1 protein] results in increased expression of ADIPOQ mRNA (PMID 32407875)
- [Glucose co-treated with Dexamethasone co-treated with 1-Methyl-3-isobutylxanthine co-treated with INS1 protein] results in increased expression of ADIPOQ protein (PMID 32407875)
- [INS protein co-treated with 1-Methyl-3-isobutylxanthine co-treated with Dexamethasone co-treated with Rosiglitazone] results in increased expression of ADIPOQ mRNA (PMID 31596606)
- [INS protein co-treated with 1-Methyl-3-isobutylxanthine co-treated with Dexamethasone co-treated with Rosiglitazone] results in increased expression of ADIPOQ protein (PMID 31596606)
- [INS protein co-treated with Dexamethasone co-treated with 1-Methyl-3-isobutylxanthine co-treated with Indomethacin] results in increased expression of ADIPOQ mRNA (PMID 28628672)
- Melengestrol Acetate inhibits the reaction [[Dexamethasone co-treated with Rosiglitazone co-treated with 1-Methyl-3-isobutylxanthine co-treated with INS protein] results in increased expression of and results in increased secretion of ADIPOQ protein] (PMID 29782964)
- Mifepristone inhibits the reaction [[Dexamethasone co-treated with Rosiglitazone co-treated with 1-Methyl-3-isobutylxanthine co-treated with INS protein] results in increased expression of and results in increased secretion of ADIPOQ protein] (PMID 29782964)
- N-dichlorofluoromethylthio-N',N'-dimethyl-N-p-tolylsulfamide inhibits the reaction [[Dexamethasone co-treated with Rosiglitazone co-treated with 1-Methyl-3-isobutylxanthine co-treated with INS protein] results in increased expression of and results in increased secretion of ADIPOQ protein] (PMID 29782964)
- Norethindrone inhibits the reaction [[Dexamethasone co-treated with Rosiglitazone co-treated with 1-Methyl-3-isobutylxanthine co-treated with INS protein] results in increased expression of and results in increased secretion of ADIPOQ protein] (PMID 29782964)
- Norgestrel inhibits the reaction [[Dexamethasone co-treated with Rosiglitazone co-treated with 1-Methyl-3-isobutylxanthine co-treated with INS protein] results in increased expression of and results in increased secretion of ADIPOQ protein] (PMID 29782964)
- octocrylene inhibits the reaction [Pioglitazone promotes the reaction [[Dexamethasone co-treated with 1-Methyl-3-isobutylxanthine co-treated with INS protein] results in increased secretion of ADIPOQ protein]] (PMID 34864131)
- octocrylene promotes the reaction [[Dexamethasone co-treated with 1-Methyl-3-isobutylxanthine co-treated with INS protein] results in increased expression of ADIPOQ mRNA] (PMID 34864131)
- octocrylene promotes the reaction [[Dexamethasone co-treated with 1-Methyl-3-isobutylxanthine co-treated with INS protein] results in increased expression of and results in increased secretion of ADIPOQ protein] (PMID 34864131)
- Orlistat inhibits the reaction [[Rosiglitazone co-treated with TF protein co-treated with INS protein co-treated with Dexamethasone co-treated with 1-Methyl-3-isobutylxanthine co-treated with Hydrocortisone co-treated with Triiodothyronine] results in increased expression of ADIPOQ protein] (PMID 33476690)
- oxybenzone promotes the reaction [[Dexamethasone co-treated with 1-Methyl-3-isobutylxanthine co-treated with INS protein] results in increased expression of ADIPOQ mRNA] (PMID 34864131)
- oxybenzone promotes the reaction [[Dexamethasone co-treated with 1-Methyl-3-isobutylxanthine co-treated with INS protein] results in increased expression of ADIPOQ protein] (PMID 34864131)
- oxybenzone promotes the reaction [[Glucose co-treated with Dexamethasone co-treated with 1-Methyl-3-isobutylxanthine co-treated with INS1 protein] results in increased expression of ADIPOQ mRNA] (PMID 32407875)
- oxybenzone promotes the reaction [[Glucose co-treated with Dexamethasone co-treated with 1-Methyl-3-isobutylxanthine co-treated with INS1 protein] results in increased expression of ADIPOQ protein] (PMID 32407875)
- Pertussis Toxin promotes the reaction [[Dexamethasone co-treated with 1-Methyl-3-isobutylxanthine co-treated with INS protein] results in increased expression of ADIPOQ mRNA] (PMID 23152186)
- Pioglitazone promotes the reaction [[Dexamethasone co-treated with 1-Methyl-3-isobutylxanthine co-treated with INS protein] results in increased expression of and results in increased secretion of ADIPOQ protein] (PMID 34864131)
- Pioglitazone promotes the reaction [[Dexamethasone co-treated with 1-Methyl-3-isobutylxanthine co-treated with INS protein] results in increased secretion of ADIPOQ protein] (PMID 31016361)
- Pioglitazone promotes the reaction [[Glucose co-treated with Dexamethasone co-treated with 1-Methyl-3-isobutylxanthine co-treated with INS1 protein] results in increased expression of ADIPOQ protein] (PMID 32407875)
- RES 701-1 affects the reaction [sodium arsenite inhibits the reaction [[Dexamethasone co-treated with 1-Methyl-3-isobutylxanthine co-treated with INS protein] results in increased expression of ADIPOQ mRNA]] (PMID 23152186)
- [Rosiglitazone co-treated with 1-Methyl-3-isobutylxanthine co-treated with Dexamethasone co-treated with Indomethacin co-treated with INS protein] results in increased expression of ADIPOQ mRNA (PMID 23086663)
- [Rosiglitazone co-treated with TF protein co-treated with INS protein co-treated with Dexamethasone co-treated with 1-Methyl-3-isobutylxanthine co-treated with Hydrocortisone co-treated with Triiodothyronine] results in increased expression of ADIPOQ mRNA (PMID 33476690)
- [Rosiglitazone co-treated with TF protein co-treated with INS protein co-treated with Dexamethasone co-treated with 1-Methyl-3-isobutylxanthine co-treated with Hydrocortisone co-treated with Triiodothyronine] results in increased expression of ADIPOQ protein (PMID 33476690)
- Rosiglitazone promotes the reaction [[Dexamethasone co-treated with 1-Methyl-3-isobutylxanthine] results in increased expression of ADIPOQ mRNA] (PMID 19186324)
- Rosmarinic Acid inhibits the reaction [[Rosiglitazone co-treated with TF protein co-treated with INS protein co-treated with Dexamethasone co-treated with 1-Methyl-3-isobutylxanthine co-treated with Hydrocortisone co-treated with Triiodothyronine] results in increased expression of ADIPOQ mRNA] (PMID 33476690)
- Rosmarinic Acid inhibits the reaction [[Rosiglitazone co-treated with TF protein co-treated with INS protein co-treated with Dexamethasone co-treated with 1-Methyl-3-isobutylxanthine co-treated with Hydrocortisone co-treated with Triiodothyronine] results in increased expression of ADIPOQ protein] (PMID 33476690)
- sodium arsenite affects the reaction [Pertussis Toxin promotes the reaction [[Dexamethasone co-treated with 1-Methyl-3-isobutylxanthine co-treated with INS protein] results in increased expression of ADIPOQ mRNA]] (PMID 23152186)
- sodium arsenite inhibits the reaction [[Dexamethasone co-treated with 1-Methyl-3-isobutylxanthine co-treated with INS protein] results in increased expression of ADIPOQ mRNA] (PMID 23152186)
- Spironolactone inhibits the reaction [[Dexamethasone co-treated with Rosiglitazone co-treated with 1-Methyl-3-isobutylxanthine co-treated with INS protein] results in increased expression of and results in increased secretion of ADIPOQ protein] (PMID 29782964)
- T 0070907 affects the reaction [avobenzone promotes the reaction [[Dexamethasone co-treated with 1-Methyl-3-isobutylxanthine co-treated with INS protein] results in increased secretion of ADIPOQ protein]] (PMID 31016361)
- T 0070907 inhibits the reaction [[Dexamethasone co-treated with 1-Methyl-3-isobutylxanthine co-treated with INS protein] results in increased secretion of ADIPOQ protein] (PMID 31016361)
- T 0070907 inhibits the reaction [Pioglitazone promotes the reaction [[Dexamethasone co-treated with 1-Methyl-3-isobutylxanthine co-treated with INS protein] results in increased secretion of ADIPOQ protein]] (PMID 31016361)
- thiocarbohydrazide inhibits the reaction [[Dexamethasone co-treated with Rosiglitazone co-treated with 1-Methyl-3-isobutylxanthine co-treated with INS protein] results in increased expression of and results in increased secretion of ADIPOQ protein] (PMID 29782964)
- tributyltin promotes the reaction [[Dexamethasone co-treated with 1-Methyl-3-isobutylxanthine co-treated with INS protein] results in increased expression of ADIPOQ protein] (PMID 34864131)
- tributyltin promotes the reaction [[Dexamethasone co-treated with 1-Methyl-3-isobutylxanthine co-treated with INS protein] results in increased secretion of ADIPOQ protein] (PMID 31016361)
- tributyltin promotes the reaction [[Glucose co-treated with Dexamethasone co-treated with 1-Methyl-3-isobutylxanthine co-treated with INS1 protein] results in increased expression of ADIPOQ protein] (PMID 32407875)
- [triflumizol co-treated with 1-Methyl-3-isobutylxanthine co-treated with Dexamethasone co-treated with Indomethacin co-treated with INS protein] results in increased expression of ADIPOQ mRNA (PMID 23086663)
- Dexamethasone promotes the reaction [Rosiglitazone results in increased activity of ADIPOR2 promoter] (PMID 16609881)
- [INS protein co-treated with Dexamethasone co-treated with 1-Methyl-3-isobutylxanthine co-treated with Indomethacin] results in increased expression of ADIRF mRNA (PMID 28628672)
- [INS protein co-treated with Dexamethasone co-treated with 1-Methyl-3-isobutylxanthine co-treated with Indomethacin co-treated with bisphenol F] results in increased expression of ADO mRNA (PMID 28628672)
- [INS protein co-treated with Dexamethasone co-treated with 1-Methyl-3-isobutylxanthine co-treated with Indomethacin co-treated with bisphenol A] results in decreased expression of ADORA2B mRNA (PMID 28628672)
- [INS protein co-treated with Dexamethasone co-treated with 1-Methyl-3-isobutylxanthine co-treated with Indomethacin co-treated with bisphenol F] results in decreased expression of ADPGK mRNA (PMID 28628672)
- [INS protein co-treated with Dexamethasone co-treated with 1-Methyl-3-isobutylxanthine co-treated with Indomethacin co-treated with bisphenol A] results in increased expression of ADRA1B mRNA (PMID 28628672)
- [INS protein co-treated with Dexamethasone co-treated with 1-Methyl-3-isobutylxanthine co-treated with Indomethacin co-treated with bisphenol F] results in increased expression of ADRA2A mRNA (PMID 28628672)
- [INS protein co-treated with Dexamethasone co-treated with 1-Methyl-3-isobutylxanthine co-treated with Indomethacin] results in increased expression of ADRA2A mRNA (PMID 28628672)
- [INS protein co-treated with Dexamethasone co-treated with 1-Methyl-3-isobutylxanthine co-treated with Indomethacin co-treated with bisphenol S] results in decreased expression of ADRA2C mRNA (PMID 28628672)
- [INS protein co-treated with Dexamethasone co-treated with 1-Methyl-3-isobutylxanthine co-treated with Indomethacin co-treated with bisphenol F] results in decreased expression of AFF1 mRNA (PMID 28628672)
- [INS protein co-treated with Dexamethasone co-treated with 1-Methyl-3-isobutylxanthine co-treated with Indomethacin co-treated with bisphenol S] results in decreased expression of AFF1 mRNA (PMID 28628672)
- [INS protein co-treated with Dexamethasone co-treated with 1-Methyl-3-isobutylxanthine co-treated with Indomethacin co-treated with bisphenol A] results in decreased expression of AFF4 mRNA (PMID 28628672)
- [INS protein co-treated with Dexamethasone co-treated with 1-Methyl-3-isobutylxanthine co-treated with Indomethacin co-treated with bisphenol F] results in decreased expression of AFF4 mRNA (PMID 28628672)
- [INS protein co-treated with Dexamethasone co-treated with 1-Methyl-3-isobutylxanthine co-treated with Indomethacin co-treated with bisphenol F] results in decreased expression of AFG3L1P mRNA (PMID 28628672)
- [INS protein co-treated with Dexamethasone co-treated with 1-Methyl-3-isobutylxanthine co-treated with Indomethacin co-treated with bisphenol S] results in decreased expression of AFG3L1P mRNA (PMID 28628672)
- [INS protein co-treated with Dexamethasone co-treated with 1-Methyl-3-isobutylxanthine co-treated with Indomethacin co-treated with bisphenol A] results in decreased expression of AFG3L2 mRNA (PMID 28628672)
- [INS protein co-treated with Dexamethasone co-treated with 1-Methyl-3-isobutylxanthine co-treated with Indomethacin co-treated with bisphenol F] results in decreased expression of AFG3L2 mRNA (PMID 28628672)
- [INS protein co-treated with Dexamethasone co-treated with 1-Methyl-3-isobutylxanthine co-treated with Indomethacin co-treated with bisphenol F] results in increased expression of AFTPH mRNA (PMID 28628672)
- [INS protein co-treated with Dexamethasone co-treated with 1-Methyl-3-isobutylxanthine co-treated with Indomethacin co-treated with bisphenol S] results in increased expression of AGA mRNA (PMID 28628672)
- [INS protein co-treated with Dexamethasone co-treated with 1-Methyl-3-isobutylxanthine co-treated with Indomethacin co-treated with bisphenol A] results in decreased expression of AGAP7P mRNA (PMID 28628672)
- [INS protein co-treated with Dexamethasone co-treated with 1-Methyl-3-isobutylxanthine co-treated with Indomethacin co-treated with bisphenol F] results in decreased expression of AGAP7P mRNA (PMID 28628672)
- [INS protein co-treated with Dexamethasone co-treated with 1-Methyl-3-isobutylxanthine co-treated with Indomethacin co-treated with bisphenol S] results in decreased expression of AGAP7P mRNA (PMID 28628672)
- [INS protein co-treated with Dexamethasone co-treated with 1-Methyl-3-isobutylxanthine co-treated with Indomethacin co-treated with bisphenol A] results in decreased expression of AGO2 mRNA (PMID 28628672)
- [INS protein co-treated with Dexamethasone co-treated with 1-Methyl-3-isobutylxanthine co-treated with Indomethacin co-treated with bisphenol F] results in decreased expression of AGO2 mRNA (PMID 28628672)
- [INS protein co-treated with Dexamethasone co-treated with 1-Methyl-3-isobutylxanthine co-treated with Indomethacin co-treated with bisphenol S] results in decreased expression of AGO2 mRNA (PMID 28628672)
